MNXR181066: alcohol dehydrogenase [NAD(P)+]

Reaction: (2E,6E)-farnesal + H(+) + NADPH = (2-trans,6-cis)-farnesol + NADP(+)
Mass and charge balanced.
Compounds:
- (2E,6E)-farnesal (MNXM1368735; chebi:15894), C15H24O, charge 0, SMILES CC(C)=CCC/C(C)=C/CC/C(C)=C/C=O
- H(+) (MNXM1; mnx:PROTON), H, charge 1, SMILES [H+]
- NADPH (MNXM738702; chebi:57783), C21H26N7O17P3, charge -4, SMILES NC(=O)C1=CN([C@@H]2O[C@H](COP(=O)([O-])OP(=O)([O-])OC[C@H]3O[C@@H](N4C=NC5=C4N=CN=C5N)[C@H](OP(=O)([O-])[O-])[C@@H]3O)[C@@H](O)[C@H]2O)C=CC1
- (2-trans,6-cis)-farnesol (MNXM30559; chebi:35966), C15H26O, charge 0, SMILES CC(C)=CCC/C(C)=C\CC/C(C)=C/CO
- NADP(+) (MNXM5; chebi:58349), C21H25N7O17P3, charge -3, SMILES NC(=O)C1=CC=C[N+]([C@@H]2O[C@H](COP(=O)([O-])OP(=O)([O-])OC[C@H]3O[C@@H](N4C=NC5=C4N=CN=C5N)[C@H](OP(=O)([O-])[O-])[C@@H]3O)[C@@H](O)[C@H]2O)=C1
EC numbers: 1.1.1.71 (alcohol dehydrogenase [NAD(P)(+)])

The same reaction in each source database:
- ModelSEED rxn35730 (alcohol dehydrogenase [NAD(P)+]; ALCOHOL-DEHYDROGENASE-NADP+-RXN.c.metaexp.2-TRANS6-TRANS-FARNESAL_CPD-9102_NADP_NADPH; alcohol dehydrogenase [NAD(P)]; alcohol:NAD(P)+ oxidoreductase; aldehyde reductase (NADPH/NADH); retinal reductase): NADP + (2E,6Z)-3,7,11-trimethyldodeca-2,6,10-trien-1-ol = NADPH + H+ + 2-trans,6-trans-Farnesal
